miR-509-3p alteration of YAP1/ECM axis
Homo sapiens pathway, WikiPathways WP3967
Classified as: Hippo signaling pathway; cancer pathway; cancer; ovarian cancer

Summary of findings for miR-509-3p and the YAP1/ECM axis. Reference.
Collectively, the results suggest that miR-509-3p-mediated changes in levels of YAP1 and ECM genes impair migration, invasion, and spheroid formation and so may attenuate metastatic progression in advanced stage ovarian cancer. Further, results suggest that the direct downstream miR-509-3p target YAP1 is likely a critical driver of cellular migration and spheroid formation in ovarian cancers in which levels of YAP1 protein are high. 

Proteins on this pathway have targeted assays available via the CPTAC Assay Portal.

Interactions:
- cell leads to ECM
- Extracellular matrix ligands <-> Receptors
- Receptors <-> Connectors signal transducers
- Receptors -- EDNRA
- Connectors signal transducers -- BCAR1
- Connectors signal transducers <-> Cytoskeleton
- Cytoskeleton <-> YAP1
- YAP1 <-> YAP1 [nucleus]
- EDNRA leads to ECM
- MIR509-3 inhibits BCAR1 (dashed line)
- MIR509-3 leads to EDNRA (dashed line)
- MIR509-3 leads to FN1 (dashed line)
- MIR509-3 leads to SPARC (dashed line)
- MIR509-3 inhibits THBS2 (dashed line)
- MIR509-3 inhibits YAP1
- MIR509-3 inhibits GPC6 (dashed line)
- MIR509-3 inhibits COL1A1 (dashed line)
- MIR509-3 inhibits COL3A1 (dashed line)
- MIR509-3 inhibits TWIST1 (dashed line)
- MIR509-3 leads to SNAI2 (dashed line)
- MIR509-3 inhibits COL5A1 (dashed line)
- MIR509-3 inhibits PBX3 (dashed line)
- (YAP1, TEAD1, TEAD2, TEAD3, TEAD4) -> (FN1, SPARC, THBS2, GPC6, COL1A1, COL3A1, COL5A1) (transcription/translation) (promoted by SNAI2, TWIST1, PBX3)

Genes and proteins (18): BCAR1, EDNRA, FN1, SPARC, THBS2, GPC6, COL1A1, COL3A1, COL5A1, PBX3, TWIST1, SNAI2, YAP1, MIR509-3, TEAD1, TEAD2, TEAD3, TEAD4

Diagram labels: Stromal cells; Tumor cells; Glycoproteins; Proteoglycans; Collagens
References:
- Pan Y et al. (2016) miR-509-3p is clinically significant and strongly attenuates cellular migration and multi-cellular spheroids in ovarian cancer. Oncotarget. PMID 27036018